MNXR163846: reaction in the MetaNetX namespace

Reaction: Roquefortine D = (4E)-4-(1H-Imidazol-5-ylmethylidene)-9-(2-methylbut-3-en-2-yl)-2,5,16-triazatetracyclo[7.7.0.02,7.010,15]hexadeca-10,12,14-triene-3,6-dione
Not balanced or not checked.
EC numbers: 1.-.-.-

The same reaction in each source database:
- KEGG R12440: Roquefortine D <=> Roquefortine C
